Tox2: innate immunity interactions
Curated in InnateDB. Organism: Mus musculus.

Tal1 interacts with Tox2 (physical association; Tox2 dna). chromatin immunoprecipitation assay, hematopoietic progenitor cell, hematopoietic cell line, PMID 19346495